MNXR132312: sucrose synthase

Reaction: UDP (MNXM1102128) + 2-Acetamido-2-deoxy-alpha-D-glucopyranosyl-beta-D-fructofuranoside (MNXM165662) = UDP-N-acetyl-alpha-D-glucosamine (MNXM1104529) + keto-D-fructose (MNXM1363863)
Not balanced or not checked.
Compounds:
- UDP (MNXM1102128; chebi:58223), C9H11N2O12P2, charge -3, SMILES O=C1C=CN([C@@H]2O[C@H](COP(=O)([O-])OP(=O)([O-])[O-])[C@@H](O)[C@H]2O)C(=O)N1
- 2-Acetamido-2-deoxy-alpha-D-glucopyranosyl-beta-D-fructofuranoside (MNXM165662; sabiorkM:29335)
- UDP-N-acetyl-alpha-D-glucosamine (MNXM1104529; chebi:57705), C17H25N3O17P2, charge -2, SMILES CC(=O)N[C@H]1[C@@H](OP(=O)([O-])OP(=O)([O-])OC[C@H]2O[C@@H](N3C=CC(=O)NC3=O)[C@H](O)[C@@H]2O)O[C@H](CO)[C@@H](O)[C@@H]1O
- keto-D-fructose (MNXM1363863; chebi:48095), C6H12O6, charge 0, SMILES O=C(CO)[C@@H](O)[C@H](O)[C@H](O)CO
EC numbers: 2.4.1.13 (sucrose synthase)

The same reaction in each source database:
- SABIO-RK 13761: D-Fructose + UDP-N-acetyl-D-glucosamine = UDP + 2-Acetamido-2-deoxy-alpha-D-glucopyranosyl-beta-D-fructofuranoside
